A biochemical reaction

[Equation]
dTDP-3-oxo-4,6-dideoxy-D-glucose + L-Glutamate <=> dTDP-3-amino-3,4,6-trideoxy-D-glucose + 2-Oxoglutarate

[Compounds]
- L-Glutamate (C00025, C5H9NO4)
- 2-Oxoglutarate (C00026, C5H6O5)
- dTDP-3-oxo-4,6-dideoxy-D-glucose (C11909, C16H24N2O14P2)
- dTDP-3-amino-3,4,6-trideoxy-D-glucose (C11910, C16H27N3O13P2)

[Substrate-product pairs]
- L-Glutamate / 2-Oxoglutarate (RC00006)
- dTDP-3-oxo-4,6-dideoxy-D-glucose / dTDP-3-amino-3,4,6-trideoxy-D-glucose (RC01514)

[Pathways]
- Polyketide sugar unit biosynthesis (map00523)
- Metabolic pathways (map01100)
- Biosynthesis of secondary metabolites (map01110)
- Biosynthesis of nucleotide sugars (map01250)

[Modules]
- dTDP-D-desosamine biosynthesis (M00797)

Name of this reaction: dTDP-3-amino-3,4,6-trideoxy-D-glucose:2-oxoglutarate aminotransferase
KEGG reaction R06426

[Enzymes]
- dTDP-3-amino-3,4,6-trideoxy-alpha-D-glucose transaminase (EC 2.6.1.106)

[Orthologs]
- dTDP-3-amino-3,4,6-trideoxy-alpha-D-glucose transaminase (desV, eryCI, K13310)
- dTDP-3-amino-2,3,6-trideoxy-4-keto-D-glucose/dTDP-3-amino-3,4,6-trideoxy-alpha-D-glucose/dTDP-2,6-dideoxy-D-kanosamine transaminase (evaB, megDII, K16436)

[Cross-references]
- RHEA: 39910
